RHEA:88267: Ligases; Forming carbon-oxygen bonds; Cyclo-ligases

Enzyme classification: EC 6.1.3.2, Ligases; Forming carbon-oxygen bonds; Cyclo-ligases
Equation: a (2E)-N-acyl-2-dehydrophenylalanine + ATP = an (E)-alkylphenazolone + AMP + diphosphate
Left side:
- a (2E)-N-acyl-2-dehydrophenylalanine [a (2E)-N-acyl-2-dehydrophenylalanine(1-)]: CHEBI:747696; formula C10H7NO3R, charge -1
- ATP [ATP(4−)]: CHEBI:30616; formula C10H12N5O13P3, charge -4; SMILES Nc1ncnc2c1ncn2[C@@H]1O[C@H](COP(=O)([O-])OP(=O)([O-])OP(=O)([O-])[O-])[C@@H](O)[C@H]1O
Right side:
- an (E)-alkylphenazolone: CHEBI:747655; formula C10H6NO2R, charge 0
- AMP [adenosine 5'-monophosphate(2−)]: CHEBI:456215; formula C10H12N5O7P, charge -2; SMILES Nc1ncnc2c1ncn2[C@@H]1O[C@H](COP(=O)([O-])[O-])[C@@H](O)[C@H]1O
- diphosphate [diphosphate(3−)]: CHEBI:33019; formula HO7P2, charge -3; SMILES O=P([O-])([O-])OP(=O)([O-])O
Status: approved, chemically balanced.
Cross-references: MetaCyc RXN-25836
General form of 3 reaction(s):
- (2E)-N-(heptanoyl)-2-dehydrophenylalanine + ATP = (E)-hexylphenazolone + AMP + diphosphate (RHEA:88971)
- (2E)-N-(octanoyl)-2-dehydrophenylalanine + ATP = (E)-heptylphenazolone + AMP + diphosphate (RHEA:88975)
- (2E)-N-(nonanoyl)-2-dehydrophenylalanine + ATP = (E)-octylphenazolone + AMP + diphosphate (RHEA:88979)

Literature: PMID:34099916
